A lipid-related gene of Mus musculus (LIPID MAPS Proteome Database).

Function: Inhibits the binding of prostaglandin F2-alpha (PGF2- alpha) to its specific FP receptor, by decreasing the receptor number rather than the affinity constant. Functional coupling with the prostaglandin F2-alpha receptor seems to occur (By similarity). {ECO:0000250}.
Similarity: Contains 6 Ig-like C2-type (immunoglobulin-like) domains. {ECO:0000305}.
Subcellular Location: Endoplasmic reticulum membrane {ECO:0000250}; Single-pass type I membrane protein {ECO:0000250}. Golgi apparatus, trans-Golgi network membrane {ECO:0000250}; Single-pass type I membrane protein {ECO:0000250}.
Subunit: Interacts with CD9 and CD81. Also seems to interact with CD63, CD82 and CD151 (By similarity). {ECO:0000250}.
GO process: lipid particle organization (IMP)
GO component: endoplasmic reticulum (IEA); Golgi apparatus (IEA); integral component of membrane (IEA)
Domains: Immunoglobulin V-set domain; Immunoglobulin V-set, subgroup; Immunoglobulin subtype; Immunoglobulin-like domain; Immunoglobulin-like fold

Name of this entry: Ptgfrn, prostaglandin F2 receptor negative regulator (Mus musculus).